Organism: Staphylococcus epidermidis (strain ATCC 35984 / DSM 28319 / BCRC 17069 / CCUG 31568 / BM 3577 / RP62A)

Sub-pathway: D-ribose 5-phosphate from beta-D-ribopyranose
Step 1 of 2: D-ribose pyranase, gene rbsD (SERP2101), UniProt Q5HL86, EC 5.4.99.62
  beta-D-ribopyranose = beta-D-ribofuranose [RHEA:25432]
  Location: Cytoplasm
  Function: Catalyzes the interconversion of beta-pyran and beta-furan forms of D-ribose.
  Evidence for the pathway: by sequence model

Pathway: D-ribose degradation (carbohydrate metabolism) in Staphylococcus epidermidis (strain ATCC 35984 / DSM 28319 / BCRC 17069 / CCUG 31568 / BM 3577 / RP62A).
